Candidate Homo sapiens genes, from OCR of the figure and alias matching: SMO, PTCH1, SUFU, BAX

Caption: Oncogenesis signaling of basal cell carcinoma and possible roles of omega-3 PUFAs. As the detailed oncogenesis of basal cell carcinoma, hedgehog pathway gene mutation activates patched homolog and smoothened homolog, which are responsible for the development of basal cell carcinoma. P53 is suppressed by ultraviolet light exposure, leading to the suppression of apoptosis of basal cell carcinoma.
Paper: The Influences of Omega-3 Polyunsaturated Fatty Acids on the Development of Skin Cancers. Yoko Minokawa, et al. Diagnostics (Basel). 2021 Nov;11(11):2149. PMC8620049, F2
Pathway figure: Influences of Omega-3 Polyunsaturated Fatty Acids on the Development of Skin Cancers
